Organism: Homo sapiens
Source: CORUM
Cell line: HeLa mRNA expressed in E.coli
Purification: fluorescence technology; electrophoretic mobility shift assay
Reference: PMID 9323134

Subunits (2):
- KPNB1 (karyopherin subunit beta 1): Importin subunit beta-1
- KPNA2 (karyopherin subunit alpha 2): Importin subunit alpha-1

Complex: KPNA2-KPNB1 complex
NLS proteins are transported into the nucleus by the importin alpha/beta heterodimer. Importin alpha binds the NLS, while importin beta mediates translocation through the nuclear pore complex. It was shown that without further addition or with addition of wild-type RanGDP, importin beta bound efficiently to importin alpha.
Synonyms: Importin alpha/beta complex
Functions: nucleus; cytoplasm; protein import into nucleus
